ATP8A2-TMEM30A (Phospholipid-transporting ATPase IB, C7EXK4, Q17QL5), Bos taurus
============================================================

Lipid metabolism enzyme curated in SwissLipids (SLC:000000013). Curated reactions: 1.

1. H2O + ATP + 1,2-diacyl-sn-glycero-3-phospho-L-serine => ADP + 1,2-diacyl-sn-glycero-3-phospho-L-serine + H+ + phosphate (RHEA:38568)